SAFB: innate immunity interactions
Curated in InnateDB. Organism: Homo sapiens.

- EED physically associates with SAFB (physical association). anti bait coimmunoprecipitation, epithelial cell, prostate gland, PMID 24457600